# TCEA1
Organism: Homo sapiens
Identifier: P23193
Protein name: Transcription elongation factor A protein 1

Regulation collected from pathway and interaction resources:
1. ATM (Serine-protein kinase ATM) acts on TCEA1 [SPIKE; PMID 17525332]
2. CDC73+CTR9+LEO1+PAF1+RTF1+SKIC8 complex activates TCEA1 [SIGNOR; PMID 20178742]
3. Signalling regulators without a cited paper, each activates TCEA1: ERCC5, ERCC6, ERCC8, XAB2 [Wang]
4. Binding partners, no direction known: PAF1 [BioGRID, HINT; PMID 21596312, 20178742, 37696373]; POLR2A [BioGRID, HINT, HPRD, IntAct, Lit-BM-17; PMID 12914699, 20178742, 20562857, 23748380, 27193682, 31110295, 9305922, 9765293, 16916636, 17643375]

Intercellular roles and location: intracellular